Methyltransferase like 3-mediated N6-methylatidin methylation inhibits vascular smooth muscle cells phenotype switching via promoting phosphatidylinositol 3-kinase mRNA decay
Methyltransferase like 3-mediated N6-methylatidin methylation inhibits vascular smooth muscle cells phenotype switching via promoting phosphatidylinositol 3-kinase mRNA decay. Yongchao Zhao, et al. Front Cardiovasc Med. 2022;9:913039. PMC9649646, F6

Graphic summary. In response to vascular smooth muscle cell (VSMC) phenotypic change, methyltransferase like 3 (METTL3) is dramatically up-regulated and catalyzes a global increase in m6A. METTL3 increased the m6A modification of Pi3k mRNA, which hindered its degradation and activated the PI3K-AKT pathway, thereby promoting VSMCs phenotypic switch and neointimal hyperplasia. Inversely, Mettl3 knockdown reversed this facilitated phenotypic switch in VSMCs, as demonstrated by downregulated m6A-dependent decay of Pi3k mRNA thus inactivating the PI3K/AKT signal to inhibit VSMCs phenotype switching and neointimal hyperplasia. Overall, this study highlights the importance of METTL3-mediated m6A in VSMCs phenotype switching and offers a novel perspective on targeting METTL3 as a therapeutic option for VSMCs phenotype switching modulated pathogenesis, including atherosclerosis and restenosis.

Automatic matches of the figure's words to Homo sapiens gene names (unchecked): METTL3, PIK3CA, PIK3CB, PIK3CD, PIK3CG, PIK3R3, PIK3R4, PIK3R5, PIK3R6, PIK3R1, PIK3R2, GPM6A, MMP2, GRAP2
